VHLL (Homo sapiens): relations recorded in Comparative Toxicogenomics Database

VHLL is affected by aristolochic acid A [PMID 33212167]; benzo[a]pyrene [PMID 27901495].